# RRN3
Type: protein
Organism: Homo sapiens
Identifier: Q9NYV6
Protein name: RNA polymerase I-specific transcription initiation factor RRN3

Curated causal relations that act on it:
CDK2 (Cyclin-dependent kinase 2) up-regulates RRN3 by phosphorylation at Ser44 (LENDFFNsPPRKTVR); acting in CyclinE/CDK2.
  Evidence (PMID 15004009; Homo sapiens): Cdk2/cyclin e-mediated phosphorylation at ser 44 activates tif-ia

CyclinE/CDK2 (complex: CCNE2, CDK2) up-regulates RRN3 by phosphorylation at Ser44 (LENDFFNsPPRKTVR).
  Evidence (PMID 15004009; Homo sapiens): Cdk2/cyclin e-mediated phosphorylation at ser 44 activates tif-ia

MAPK3 (Mitogen-activated protein kinase 3) up-regulates RRN3 by phosphorylation at Ser633 (SFDTHFRsPSSSVGS), Ser649 (PVLYMQPsPL).
  Evidence (PMID 12620228; Homo sapiens): Erk-dependent phosphorylation of the transcription initiation factor tif-ia is required for rna polymerase i transcription and cell growth. phosphopeptide mapping and mutational analysis reveals two serine residues (s633 and s649) that are phosphorylated by erk and rsk kinases. Replacement of s649 by alanine inactivates tif-ia, inhibits pre-rrna synthesis, and retards cell growth.

AMPK (complex: PRKAB2, PRKAG1, PRKAA2, PRKAA1, PRKAG3, PRKAG2, PRKAB1) down-regulates RRN3 by phosphorylation at Ser635 (DTHFRSPsSSVGSPP).
  Evidence (PMID 19815529; Homo sapiens): We show that ampk down-regulates rrna synthesis under glucose restriction by phosphorylating the rna polymerase i (pol i)-associated transcription factor tif-ia at a single serine residue (ser-635).

CSNK2A1 (Casein kinase II subunit alpha) down-regulates RRN3 by phosphorylation at Ser170 (KEGDVDVsDSDDEDD), Ser172 (GDVDVSDsDDEDDNL).
  Evidence (PMID 18559419; Homo sapiens): Here we show that ck2 phosphorylates the transcription initiation factor tif-ia at serines 170 and 172 (ser170/172), and this phosphorylation triggers the release of tif-ia from pol i after transcription initiation.

MAPK9 (Mitogen-activated protein kinase 9) down-regulates RRN3 by phosphorylation at Thr200 (IARYVPStPWFLMPI).
  Evidence (PMID 15805466; Homo sapiens): Inactivation is due to phosphorylation of tif-ia by c-jun n-terminal kinase (jnk) at a single threonine residue (thr 200). Phosphorylation at thr 200 impairs the interaction of tif-ia with pol i and the tbp-containing factor tif-ib/sl1, thereby abrogating initiation complex formation.

PRKAA1 (5'-AMP-activated protein kinase catalytic subunit alpha-1) down-regulates RRN3 by phosphorylation at Ser635 (DTHFRSPsSSVGSPP); acting in AMPK.
  Evidence (PMID 19815529; Homo sapiens): We show that ampk down-regulates rrna synthesis under glucose restriction by phosphorylating the rna polymerase i (pol i)-associated transcription factor tif-ia at a single serine residue (ser-635).